Regulon: ScrR regulon
Organism: Citrobacter koseri ATCC BAA-895
Source: RegPrecise 3
Regulator type: Transcription factor
Regulation mode: repressor
Size: 5 genes in 2 operons
Method: comparative genomics reconstruction; positions are relative to the first gene's start codon
Biological process: Sucrose utilization
Effector: Sucrose-6-phosphate
Regulator family: LacI
Regulator locus tag: CKO_02943
Regulog: ScrR - Enterobacteriales

Regulated operons:
Operon scrY-scrA-scrB-scrR
  Sites: TTGTTAAACCGGTTTAGCAA at -119 (score 6.5); TGCCTAAACCGGTTTAGCTG at -59 (score 5.5)
  scrY (CKO_02946): Putative sucrose porin
  scrA (CKO_02945): PTS system sucrose-specific EIIBC component, EC=2.7.1.69
  scrB (CKO_02944): Sucrose-6-phosphate hydrolase (sucrase) EC=3.2.1.26
  scrR (CKO_02943): Sucrose operon repressor ScrR, LacI family
Operon scrK
  Site: TAGCTAAATCGGTTTAACGT at -40 (score 5.7)
  scrK (CKO_02947): Fructokinase (EC 2.7.1.4)
